Category: KDELR;Other_receptors
Organism: Homo sapiens
Source: Almen2009, classes

Members (3):
1. KDELR1, KDELR2, KDELR3